Pathway figure: Summary of the lignin biosynthetic pathway in higher plants
Paper: Xylem systems genetics analysis reveals a key regulator of lignin biosynthesis in Populus deltoides. Kelly M. Balmant, et al. Genome Res. 2020 Aug;30(8):1131-1143. PMC7462072, F5

Caption: Summary of the lignin biosynthetic pathway in higher plants. Enzymes are abbreviated as follows: (PAL) phenylalanine ammonia-lyase; (C4H) cinnamate 4-hydroxylase; (4CL) 4-coumarate:CoA ligase; (C3H) p-coumarate 3-hydroxylase; (C3′H) p-coumarate shikimate 3-hydroxylase; (HCT) shikimate/quinate hydroxycinnamoyl transferase; (CCR) cinnamoyl-CoA reductase; (CAD) cinnamyl alcohol dehydrogenase; (CSE) caffeoyl shikimate esterase; (COMT) caffeic acid O-methyltransferase; (CCoAOMT) caffeoyl-CoA O-methyltransferase; (F5H) ferulate 5-hydroxylase. Enzymes in red were found to be directly connected to MYB125 in the gene expression network and to be differentially expressed when MYB125 is overexpressed in poplar transgenic roots. The enzyme in green was not directly connected to MYB125 in the gene expression network, but single regression analysis showed significant association with the local-regulatory SNPs of MYB125. The box includes the most recent step discovered in the lignin biosynthesis pathway in plants.
